MNXR166789: reaction in the MetaNetX namespace

Reaction: 2,6-dioxo-6-phenylhexa-3-enoate = 2-hydroxy-6-oxo-6-phenylhexa-2,4-dienoate
Mass and charge balanced.
Compounds:
- 2,6-dioxo-6-phenylhexa-3-enoate (MNXM1371072; chebi:64675), C12H9O4, charge -1, SMILES O=C([O-])C(=O)C=CCC(=O)C1=CC=CC=C1
- 2-hydroxy-6-oxo-6-phenylhexa-2,4-dienoate (MNXM727620; chebi:58284), C12H9O4, charge -1, SMILES O=C([O-])C(O)=CC=CC(=O)C1=CC=CC=C1

The same reaction in each source database:
- Rhea 32771: 2-hydroxy-6-oxo-6-phenylhexa-2,4-dienoate = 2,6-dioxo-6-phenylhexa-3-enoate
